Organism: Saccharomyces cerevisiae (strain ATCC 204508 / S288c) (Baker's yeast)

Member: Trafficking protein particle complex II-specific subunit 65, gene TRS65 (YGR166W), UniProt P32893
  Location: Cytoplasm. Golgi apparatus, cis-Golgi network
  Function: Specific subunit of the TRAPP II complex, a highly conserved vesicle tethering complex that functions in the late Golgi as a guanine nucleotide exchanger (GEF) for the Golgi YPT1 GTPase. TRS65 plays a role in the YPT GEF activity of TRAPP II in concert with the two other TRAPP II-specific subunits TRS120 and TRS130. Involved in cell wall (1-->6)-beta-glucan synthesis.

Pathway: beta-glucan biosynthesis (glycan metabolism) in Saccharomyces cerevisiae (strain ATCC 204508 / S288c) (Baker's yeast).
